Organism: Rhodococcus jostii (strain RHA1)

Sub-pathway: S-adenosyl-L-methionine from L-methionine
Step 1 of 1: S-adenosylmethionine synthase, gene metK (RHA1_ro07158), UniProt Q0S0L4, EC 2.5.1.6
  L-methionine + ATP + H2O = S-adenosyl-L-methionine + phosphate + diphosphate [RHEA:21080]
  Cofactors: Mg(2+), K(+)
  Location: Cytoplasm
  Function: Catalyzes the formation of S-adenosylmethionine (AdoMet) from methionine and ATP. The overall synthetic reaction is composed of two sequential steps, AdoMet formation and the subsequent tripolyphosphate hydrolysis which occurs prior to release of AdoMet from the enzyme.
  Evidence for the pathway: by sequence model

Pathway: S-adenosyl-L-methionine biosynthesis (amino-acid biosynthesis) in Rhodococcus jostii (strain RHA1).
